Organism: Pseudomonas fluorescens (strain ATCC BAA-477 / NRRL B-23932 / Pf-5)

Sub-pathway: UDP from UMP (UMPK route)
Step 1 of 1: Uridylate kinase, gene pyrH (PFL_1178), UniProt Q4KHH4, EC 2.7.4.22
  UMP + ATP = UDP + ADP [RHEA:24400]
  Regulation: Inhibited by UTP.
  Location: Cytoplasm
  Function: Catalyzes the reversible phosphorylation of UMP to UDP.
  Evidence for the pathway: by sequence model

Sub-pathway: CTP from UDP
Step 2 of 2: CTP synthase, gene pyrG (PFL_1194), UniProt Q4KHF8, EC 6.3.4.2
  UTP + L-glutamine + ATP + H2O = CTP + L-glutamate + ADP + phosphate + 2 H(+) [RHEA:26426]
  L-glutamine + H2O = L-glutamate + NH4(+) [RHEA:15889]
  UTP + NH4(+) + ATP = CTP + ADP + phosphate + 2 H(+) [RHEA:16597]
  Regulation: Allosterically activated by GTP, when glutamine is the substrate; GTP has no effect on the reaction when ammonia is the substrate. The allosteric effector GTP functions by stabilizing the protein conformation that binds the tetrahedral intermediate(s) formed during glutamine hydrolysis. Inhibited by the product CTP, via allosteric rather than competitive inhibition.
  Evidence for the pathway: by sequence model

Pathway: CTP biosynthesis via de novo pathway (pyrimidine metabolism) in Pseudomonas fluorescens (strain ATCC BAA-477 / NRRL B-23932 / Pf-5).
